5,10-methenyltetrahydrofolate
Homo sapiens, Comparative Toxicogenomics Database, MeSH C018092

Effects on cell and tissue processes:
- [Methotrexate results in decreased folic acid metabolic process] which results in decreased abundance of 5,10-methenyltetrahydrofolate, in Human Umbilical Vein Endothelial Cells, Cell Line (PMID 24657277)
